HRH4 (histamine receptor H4)
Signalling relations curated in SPIKE. Organism: Homo sapiens.

- Member of: Rhodopsin-alpha (family)
- Interacts with: GATAD2B [PMID 16415179]; KAT2B [PMID 16415179]